Organisms with evidence: Yersinia pestis
Source: MetaCyc
The source copy stores no step order; order and directions below are inferred from shared metabolites.

Steps:
1. H+ + salicylate + ATP => (salicyl)adenylate + diphosphate
   enzyme: salicyl-AMP ligase [Yersinia pestis], encoded by ybtE (Q56950)
2. 3 S-adenosyl-L-methionine + (salicyl)adenylate + 3 L-cysteine + malonyl-CoA + 6 NADPH + 3 H+ => yersiniabactin + coenzyme A + 3 S-adenosyl-L-homocysteine + 6 NADP+ + 8 H2O + AMP (EC 2.3.1.-)
   enzyme: yersiniabactin synthase [Yersinia pestis], encoded by irp2 (Q7CI41) + irp1 (Q9Z373) + ybtU (Q0WFN8) + ybtE (Q56950)

Genes (4): ybtE, irp2, irp1, ybtU

Pathway name: yersiniabactin biosynthesis

Identifier: PWY-6407
Pathway class: Siderophore and Metallophore Biosynthesis
Expected taxonomic range: Yersinia
